ACX4, acyl-coenzyme A oxidase 4 (Arabidopsis thaliana)
======================================================

Lipid-related gene in the LIPID MAPS Proteome Database (LMP009785). Gene ID 824347. UniProt Q96329.

Synonyms: acyl-CoA oxidase 4; ATG6; ATSCX; SHORT-CHAIN ACYL COA OXIDASE
Alternate names: acyl-coenzyme A oxidase 4
EC Number: 1.3.3.6
Summary: Encodes a short-chain acyl-CoA oxidase, which catalyzes the first step of peroxisomal fatty acid beta-oxidation during early, post-germinative growth in oilseed species. Null mutants virtually lack short-chain acyl-CoA and are resistant to 2,4-dichlorophenoxybutyric acid, which is converted to the herbicide and auxin analogue 2,4-dichlorophenoxyacetic acid by beta-oxidation. Despite the almost complete loss of short-chain activity, lipid catabolism and seedling growth and establishment was unaltered in the acx4 mutant. However, double mutants in acx3acx4 (acx3 encodes medium chain acyl CoA oxidase) were not viable and arrested during embryogenesis.
Biophysicochemical Properties: Kinetic parameters: KM=8.3 uM for hexanoyl-CoA; pH dependence: Optimum pH is 8.5-9.0.;
Catalytic Activity: Acyl-CoA + O(2) = trans-2,3-dehydroacyl-CoA + H(2)O(2).
Cofactor: Name=FAD; Xref=ChEBI:CHEBI:57692;
Function: Catalyzes the desaturation of short-chain acyl-CoAs to 2-trans-enoyl-CoAs. Active on butyryl-CoA (C4), hexanoyl-CoA (C6), and octanoyl-CoA (C8). Has no activity as acyl-CoA dehydrogenase or on crotonyl-CoA (an unsaturated C4:1 carbocyclic ester) or glutaryl-CoA (a dicarboxylic ester).
Induction: Induced by dehydration and abscisic acid (ABA). {ECO:0000269 PubMed:15141068}.
Similarity: Belongs to the acyl-CoA dehydrogenase family. {ECO:0000305}.
Subcellular Location: Glyoxysome. Peroxisome.
Subunit: Homotetramer. {ECO:0000269 PubMed:16887802}.
Tissue Specificity: Particularly abundant in etiolated cotyledons. Also present in flowers, roots and siliques, but not detected in green cotyledons, rosette leaves and stems. {ECO:0000269 PubMed:10212254}.
KEGG pathways: Biosynthesis of unsaturated fatty acids; Peroxisome
GO function: acyl-CoA dehydrogenase activity (IEA); acyl-CoA oxidase activity (IDA); flavin adenine dinucleotide binding (IEA)
GO process: embryo development ending in seed dormancy (IGI); fatty acid beta-oxidation (IDA); short-chain fatty acid metabolic process (TAS)
GO component: glyoxysome (IEA); peroxisome (IDA)
Domains: Acyl-CoA dehydrogenase, conserved site; Acyl-CoA dehydrogenase/oxidase C-terminal; Acyl-CoA dehydrogenase/oxidase, N-terminal; Acyl-CoA dehydrogenase/oxidase, N-terminal and middle domain; Acyl-CoA oxidase/dehydrogenase, central domain